gallotannin biosynthesis

Source: MetaCyc pathway diagram

Identifier: PWY-5477

Processes:
1. 1,2,3,4,6-pentagalloylglucose + 1-O-galloyl-β-D-glucose => D-glucopyranose + 2-O-digalloyl-1,3,4,6-tetra-O-β-D-galloylglucose
2. 2-O-digalloyl-1,3,4,6-tetra-O-β-D-galloylglucose + 1-O-galloyl-β-D-glucose => 2,3-O-digalloyl-1,4,6-tri-O-β-D-galloylglucose + D-glucopyranose
   catalysed by: β-glucogallin: 3-O-trigalloyl-1,2,4,6-tetra-O-galloylglucose O-galloyltransferase
3. 1-O-galloyl-β-D-glucose + 1,2,3,4,6-pentagalloylglucose => D-glucopyranose + 4-O-digalloyl-1,2,3,6-tetra-O-β-D-galloylglucose
   catalysed by: β-glucogallin: 1,2,3,4,6-pentagalloyl-β-D-glucose (2,4-O-digalloyl)-galloyltransferase
4. 1-O-galloyl-β-D-glucose + 4-O-digalloyl-1,2,3,6-tetra-O-β-D-galloylglucose => 2,4-O-digalloyl-1,3,6-tri-O-β-D-galloylglucose + D-glucopyranose
   catalysed by: β-glucogallin: 1,2,3,4,6-pentagalloyl-β-D-glucose (2,4-O-digalloyl)-galloyltransferase
5. 1-O-galloyl-β-D-glucose + 2-O-digalloyl-1,3,4,6-tetra-O-β-D-galloylglucose => 2,4-O-digalloyl-1,3,6-tri-O-β-D-galloylglucose + D-glucopyranose
   catalysed by: β-glucogallin: 3-O-trigalloyl-1,2,4,6-tetra-O-galloylglucose O-galloyltransferase
6. 1,2,3,4,6-pentagalloylglucose + 1-O-galloyl-β-D-glucose => 3-O-digalloyl-1,2,4,6-tetra-O-β-D-galloylglucose + D-glucopyranose
   catalysed by: β-glucogallin: 1,2,3,4,6-pentagalloyl-β-D-glucose (3-O-digalloyl)-galloyltransferase
7. 1-O-galloyl-β-D-glucose + 3-O-digalloyl-1,2,4,6-tetra-O-β-D-galloylglucose => 3-O-trigalloyl-1,2,4,6-tetra-O-β-D-galloylglucose + D-glucopyranose
   catalysed by: β-glucogallin: hexagalloylglucose 3-O-galloyltransferase; β-glucogallin: 3-O-digalloyl-1,2,4,6-tetra-O-galloylglucose 3-O-galloyltransferase
